Automatic matches of the figure's words to Mus musculus gene names (unchecked): Cgas, Ifna, Gata4

Caption: IFNα overproduction by senescent monocytes in patients with SLE. SLE monocytes from SLE patients exhibit cellular senescence-like features, including p16 expression and increased senescence-associated β-galactosidase activity. GATA4 expression increases the responsiveness of the cGAS-STING pathway and IFNα production by monocytes, which may increase the disease activity in SLE
Paper: Myeloid cells as IFNα producers in systemic lupus erythematosus. Taiga Kuga, et al. Front Immunol. 2025;16(NA). PMC12310918, F2
Pathway figure: IFNA overproduction by senescent monocytes in patients with SLE
